Complex: KCNA1-KCNA2-KCNAB2 complex
Organism: Bos taurus
Source: CORUM 5.0

Subunits:
KCNA1
KCNA2
KCNAB2